Reaction: Dioleoyl phosphatidylserine <-> CO2 + Dioleoyl phosphatidylethanolamine (SABIO-RK)

Toxoplasma gondii: phosphatidylserine decarboxylase (EC 4.1.1.65), PSD1pv (F6N7K6). Source: The obligate intracellular parasite Toxoplasma gondii secretes a soluble phosphatidylserine decarboxylase (PMID 22563079).
  Dioleoyl phosphatidylserine => Dioleoyl phosphatidylethanolamine + CO2; tissue tachyzoite; rate law Michaelis-Menten; pH 6.8, 37 °C; Km(Dioleoyl phosphatidylserine) 6.7e-05 M, concentration(Dioleoyl phosphatidylserine) 0 to 0.0004 M